Equation: L-arogenate + 2-oxoglutarate = prephenate + L-glutamate
Left side:
- L-arogenate [L-arogenate(1−)]: CHEBI:58180; formula C10H12NO5, charge -1; SMILES [NH3+][C@@H](CC1(C(=O)[O-])C=CC(O)C=C1)C(=O)[O-]
- 2-oxoglutarate [2-oxoglutarate(2−)]: CHEBI:16810; formula C5H4O5, charge -2; SMILES O=C([O-])CCC(=O)C(=O)[O-]
Right side:
- prephenate [(1s,4s)-prephenate(2−)]: CHEBI:29934; formula C10H8O6, charge -2; SMILES O=C([O-])C(=O)C[C@]1(C(=O)[O-])C=C[C@@H](O)C=C1
- L-glutamate [L-glutamate(1−)]: CHEBI:29985; formula C5H8NO4, charge -1; SMILES [NH3+][C@@H](CCC(=O)[O-])C(=O)[O-]
Reaction SMILES (left to right): [NH3+][C@@H](CC1(C(=O)[O-])C=CC(O)C=C1)C(=O)[O-].O=C([O-])CCC(=O)C(=O)[O-]>>[H][C@]1(O)C=C[C@@](CC(=O)C(=O)[O-])(C(=O)[O-])C=C1.[NH3+][C@@H](CCC(=O)[O-])C(=O)[O-]
Status: approved, chemically balanced.

Enzymes curated in Swiss-Prot (11 proteins, 11 organisms):
- Arabidopsis thaliana (Mouse-ear cress): PAT (Q9SIE1; experimental; PMID:20883697)
- Cereibacter sphaeroides (strain ATCC 17029 / ATH 2.4.9) (Rhodobacter sphaeroides): Rsph17029_2422 (A3PMF8; experimental; PMID:24302739)
- Nitrosomonas europaea (strain ATCC 19718 / CIP 103999 / KCTC 2705 / NBRC 14298): aatA (Q82WA8; experimental; PMID:24302739)
- Petunia hybrida (Petunia): PPA-AT (E9L7A5; physiological direction right-to-left; experimental; PMID:21102469)
- Rhizobium meliloti (strain 1021) (Ensifer meliloti) (Sinorhizobium meliloti): aatA (Q02635; experimental; PMID:24302739)
- Rhizobium leguminosarum bv. phaseoli: aspC (O86459; by similarity)
- Rickettsia bellii (strain RML369-C): aatA (Q1RGV0; by similarity)
- Rickettsia conorii (strain ATCC VR-613 / Malish 7): aatA (Q92JE7; by similarity)
- Rickettsia felis (strain ATCC VR-1525 / URRWXCal2) (Rickettsia azadi): aatA (Q4UND3; by similarity)
- Rickettsia prowazekii (strain Madrid E): aatA (Q9ZE56; by similarity)
- Rickettsia typhi (strain ATCC VR-144 / Wilmington): aatA (Q68XV9; by similarity)

Literature: PMID:3985619, PMID:2939644, PMID:20883697

Enzyme classification: EC 2.6.1.79, glutamate--prephenate aminotransferase
Gene Ontology function: GO:0033854 L-glutamate:prephenate transaminase activity
Cross-references: KEGG R07276
Rhea entry RHEA:22880.
